Glycine biosynthesis in Chloroflexus aggregans (strain MD-66 / DSM 9485)

Class: Amino-acid biosynthesis

Sub-pathway: glycine from L-serine
Step 1 of 1: Serine hydroxymethyltransferase, gene glyA (Cagg_3468), UniProt B8G933, EC 2.1.2.1
  (6R)-5,10-methylene-5,6,7,8-tetrahydrofolate + glycine + H2O = (6S)-5,6,7,8-tetrahydrofolate + L-serine [RHEA:15481]
  Cofactors: pyridoxal 5'-phosphate
  Location: Cytoplasm
  Function: Catalyzes the reversible interconversion of serine and glycine with tetrahydrofolate (THF) serving as the one-carbon carrier. This reaction serves as the major source of one-carbon groups required for the biosynthesis of purines, thymidylate, methionine, and other important biomolecules. Also exhibits THF-independent aldolase activity toward beta-hydroxyamino acids, producing glycine and aldehydes, via a retro-aldol mechanism.
  Evidence for the pathway: by sequence model
